Possible Homo sapiens genes, matched automatically to the figure's text: EGFR, IL10, IL13, TGFA, CCL2, CXCL12

Caption: Fibrocytes originate from monocyte progenitors and migrate to fibrotic lesions of injured lungs to secrete paracrine factors that can cause fibroproliferation and fibroblast-to-myofibroblast (FMT) transformation in the pathogenesis of pulmonary fibrosis.
Paper: New therapeutics based on emerging concepts in pulmonary fibrosis. Vishwaraj Sontake, et al. Expert Opin Ther Targets. 2019 Jan;23(1):69-81. PMC6294998, F2
Pathway figure: New therapeutics based on emerging concepts in pulmonary fibrosis.
